Slpi: innate immunity interactions
Curated in InnateDB. Organism: Mus musculus.

- Slpi interacts with Grn (physical association). two hybrid, PMID 12526812; anti tag coimmunoprecipitation, fibroblast, kidney, PMID 12526812